Organism: Streptococcus equi subsp. zooepidemicus (strain MGCS10565)

Sub-pathway: D-alanine from L-alanine
Step 1 of 1: Alanine racemase, gene alr (Sez_0369), UniProt B4U178, EC 5.1.1.1
  L-alanine = D-alanine [RHEA:20249]
  Cofactors: pyridoxal 5'-phosphate
  Function: Catalyzes the interconversion of L-alanine and D-alanine. May also act on other amino acids.
  Evidence for the pathway: by sequence model

Pathway: D-alanine biosynthesis (amino-acid biosynthesis) in Streptococcus equi subsp. zooepidemicus (strain MGCS10565).
